Trimethylamine‐N‐Oxide Induces Vascular Inflammation by Activating the NLRP3 Inflammasome Through the SIRT3‐SOD2‐mtROS Signaling Pathway
Trimethylamine‐N‐Oxide Induces Vascular Inflammation by Activating the NLRP3 Inflammasome Through the SIRT3‐SOD2‐mtROS Signaling Pathway. Ming‐liang Chen, et al. J Am Heart Assoc. 2017 Sep;6(9):e006347. PMC5634285, F8

Trimethylamine‐N‐oxide (TMAO) mediated vascular inflammation by activating the nucleotide‐binding oligomerization domain–like receptor family pyrin domain–containing 3 (NLRP3) inflammasome via the sirtuin‐3 (SIRT3)–supeoxide dismutase (SOD)–mitochondrial reactive oxygen species (mtROS) signaling pathway.

Automatic matches of the figure's words to Mus musculus gene names (unchecked): Sirt3, Nlrp3, Il1b
